One subsystem of Sco-GEM, a genome-scale metabolic model of Streptomyces coelicolor A3(2): 1 reaction and 2 genes.
The model file names no subsystems; reactions are grouped by the subsystem or pathway that their identifiers have in BiGG, VMH, KEGG or MetaCyc, so a group may be only a fragment of its pathway.

- FAD + H2O + Pyruvate => Acetate + CO2 + FADH2 in the cytoplasm. pyruvate oxidase (EC 1.2.2.2), encoded by SC1A9.19 or SC6D11.08.

Genes: SC1A9.19, SC6D11.08

Subsystem: Energy Production and Conversion